Left side:
- germacra-1(10),4,11(13)-trien-12-ol: CHEBI:62090; formula C15H24O, charge 0; SMILES C=C(CO)[C@H]1C/C=C(\C)CC/C=C(\C)CC1
- reduced [NADPH--hemoprotein reductase]: GENERIC:11964; reactive part FMNH2 (CHEBI:57618)
- O2 [dioxygen]: CHEBI:15379; formula O2, charge 0; SMILES O=O
Right side:
- germacra-1(10),4,11(13)-trien-12-al: CHEBI:62091; formula C15H22O, charge 0; SMILES C=C(C=O)[C@H]1C/C=C(\C)CC/C=C(\C)CC1
- oxidized [NADPH--hemoprotein reductase]: GENERIC:11965; reactive part FMN (CHEBI:58210)
- H(+) [hydron]: CHEBI:15378; formula H, charge 1; SMILES [H+]
- 2 x H2O [water]: CHEBI:15377; formula H2O, charge 0; SMILES O
Reaction SMILES (left to right): C=C(CO)[C@H]1C/C=C(\C)CC/C=C(\C)CC1.CC1=C(C)C=C2C(=C1)NC1=C(NC(=O)NC1=O)N2C[C@H](O)[C@H](O)[C@H](O)COP(=O)([O-])[O-].O=O>>C=C(C=O)[C@H]1C/C=C(\C)CC/C=C(\C)CC1.CC1=C(C)C=C2C(=C1)/N=C1/C(=O)[N-]C(=O)N=C1N2C[C@H](O)[C@H](O)[C@H](O)COP(=O)([O-])[O-].[H]O[H].[H]O[H].[H+]
Status: approved, chemically balanced.

Literature: PMID:24704560, PMID:20351109

These participants make up RHEA:61312: germacra-1(10),4,11(13)-trien-12-ol + reduced [NADPH--hemoprotein reductase] + O2 = germacra-1(10),4,11(13)-trien-12-al + oxidized [NADPH--hemoprotein reductase] + 2 H2O + H(+)
Cross-references: MetaCyc RXN-8969; KEGG R12129
Comment: RHEA:61312 part of RHEA:30303
